MNXR116623: RXN-10983.c

Reaction: 1D-myo-inositol 3,4,6-trisphosphate + H(+) + ADP = ATP + D-myo-inositol (3,6)-bisphosphate
Mass and charge balanced.
Compounds:
- 1D-myo-inositol 3,4,6-trisphosphate (MNXM114099; chebi:189099), C6H9O15P3, charge -6, SMILES O=P([O-])([O-])O[C@H]1[C@H](O)[C@H](O)[C@H](OP(=O)([O-])[O-])[C@@H](OP(=O)([O-])[O-])[C@@H]1O
- H(+) (MNXM1; mnx:PROTON), H, charge 1, SMILES [H+]
- ADP (MNXM40333; chebi:456216), C10H12N5O10P2, charge -3, SMILES NC1=NC=NC2=C1N=CN2[C@@H]1O[C@H](COP(=O)([O-])OP(=O)([O-])[O-])[C@@H](O)[C@H]1O
- ATP (MNXM3; chebi:30616), C10H12N5O13P3, charge -4, SMILES NC1=NC=NC2=C1N=CN2[C@@H]1O[C@H](COP(=O)([O-])OP(=O)([O-])OP(=O)([O-])[O-])[C@@H](O)[C@H]1O
- D-myo-inositol (3,6)-bisphosphate (MNXM91165; metacycM:CPD-11930), C6H10O12P2, charge -4, SMILES O=P([O-])([O-])O[C@H]1[C@@H](O)[C@@H](O)[C@H](OP(=O)([O-])[O-])[C@@H](O)[C@@H]1O

The same reaction in each source database:
- MetaCyc RXN-10983: D-myo-inositol (3,6)-bisphosphate + ATP => H+ + D-myo-inositol (3,4,6)-trisphosphate + ADP
- ModelSEED rxn21283 (RXN-10983.c): ATP + 1D-myo-inositol (3,6)-bisphosphate = ADP + H+ + 1D-myo-inositol (3,4,6)-trisphosphate
